Pathway figure: Roles of TRIM proteins in pattern recognition receptors (PRRs)-mediated immune signaling pathway
Paper: TRIM Proteins and Their Roles in the Influenza Virus Life Cycle. Hye-Ra Lee, et al. Microorganisms. 2020 Sep;8(9):1424. PMC7565951, F2
Possible Homo sapiens genes, matched automatically to the figure's text: USP15, TRIM25, MAVS, TRIM44, TRAF3, TBK1, IRF3, IRF7, IRF5

Caption: Roles of TRIM proteins in pattern recognition receptors (PRRs)-mediated immune signaling pathway. Sensing influenza viral component, herein 5′-triphosphated viral RNA or short dsRNA, by host PRRs triggers signaling pathways that promote production of type I interferon (IFN) and pro-inflammatory cytokines. Influenza virus non-structural protein 1 (NS1) combats the host retinoic acid-inducible gene I (RIG-I)-mediated immune response by targeting TRIM25. RIG-I utilizes the mitochondrial antiviral signaling protein (MAVS) and STING as adaptor molecules to activate downstream molecules, respectively, which ultimately induce the production of type I IFN and/or pro-inflammatory cytokines. TRIM44 stabilizes MAVS by inhibiting K48-linked polyubiquitination of MAVS and by preventing its degradation. Faint green square boxes represented different TRIMs and red square box indicated influenza virus NS1 protein. Nuc means nucleus.
